# Flavone degradation, luteolin/apigenin => DHCA/phloretate
KEGG module M00967
Class: Pathway modules > Biosynthesis of other secondary metabolites > Biosynthesis of phytochemical compounds

## Reaction steps
Step 1: Luteolin => Eriodictyol. Luteolin <=> Eriodictyol (R13069); catalysed by flavone/flavonol reductase (flr, K26176).
Step 2: Eriodictyol => 3-Hydroxyphloretin. Eriodictyol + NADH + H+ <=> 3-Hydroxyphloretin + NAD+ (R13072); catalysed by flavanone/flavanol-cleaving reductase (fcr, K26178).
Step 3: 3-Hydroxyphloretin => 3,4-Dihydroxyphenylpropanoate + Phloroglucinol. 3-Hydroxyphloretin + H2O <=> 3,4-Dihydroxyphenylpropanoate + Phloroglucinol (R13082, EC 3.7.1.4); catalysed by phloretin hydrolase (phy, K22906).
Step 4: New starting compound: Apigenin => Naringenin. Apigenin <=> Naringenin (R13066); catalysed by flavone/flavonol reductase (flr, K26176).
Step 5: Naringenin => Phloretin. Naringenin + NADH + H+ <=> Phloretin + NAD+ (R13073); catalysed by flavanone/flavanol-cleaving reductase (fcr, K26178).
Step 6: Phloretin => Phloretate + Phloroglucinol. Phloretin + H2O <=> Phloretate + Phloroglucinol (R02901, EC 3.7.1.4); catalysed by phloretin hydrolase (phy, K22906).

## Required orthologs, block by block
Step 1: flavone/flavonol reductase (flr, K26176)
Step 2: flavanone/flavanol-cleaving reductase (fcr, K26178)
Step 3: phloretin hydrolase (phy, K22906)

## Logical definition
K26176 K26178 K22906

## Organisms with the complete set
- 8 genomes: Bacteria 8
- Including Clostridium ljungdahlii, Clostridium sp. SY8519, Clostridium saccharoperbutylacetonicum, Clostridium autoethanogenum, Clostridium scatologenes, Clostridium felsineum DSM 794

## Pathways
- Degradation of flavonoids (map00946)
- Metabolic pathways (map01100)

## References
- Yang G et al. Discovery of an ene-reductase for initiating flavone and flavonol catabolism in gut bacteria. Nat Commun 12:790 (2021) doi:10.1038/s41467-021-20974-2
- Braune A et al. An NADH-Dependent Reductase from Eubacterium ramulus Catalyzes the Stereospecific Heteroring Cleavage of Flavanones and Flavanonols. Appl Environ Microbiol 85:e01233-19 (2019) doi:10.1128/AEM.01233-19
- Schoefer L et al. Cloning and expression of a phloretin hydrolase gene from Eubacterium ramulus and characterization of the recombinant enzyme. Appl Environ Microbiol 70:6131-7 (2004) doi:10.1128/AEM.70.10.6131-6137.2004
